MNXR206449: reaction in the MetaNetX namespace

Reaction: H(+) (MNXM1) [side 1] + ADP (MNXM40333) [side 1] + 1-propionyl-2-butanoyl-sn-glycero-3-phospho-L-serine (MNXM732661) [side 1] + phosphate (MNXM9) [side 1] = ATP (MNXM3) [side 1] + 1-propionyl-2-butanoyl-sn-glycero-3-phospho-L-serine (MNXM732661) [side 2] + H2O (WATER) [side 1]
Mass and charge balanced. Transport between compartments.
Compounds:
- H(+) (MNXM1; mnx:PROTON), H, charge 1, SMILES [H+]
- ADP (MNXM40333; chebi:456216), C10H12N5O10P2, charge -3, SMILES NC1=NC=NC2=C1N=CN2[C@@H]1O[C@H](COP(=O)([O-])OP(=O)([O-])[O-])[C@@H](O)[C@H]1O
- 1-propionyl-2-butanoyl-sn-glycero-3-phospho-L-serine (MNXM732661; slm:000006318), C13H23NO10P, charge -1, SMILES CCCC(=O)O[C@H](COC(=O)CC)COP(=O)([O-])OC[C@H]([NH3+])C(=O)[O-]
- phosphate (MNXM9; chebi:43474), HO4P, charge -2, SMILES [H]OP(=O)([O-])[O-]
- ATP (MNXM3; chebi:30616), C10H12N5O13P3, charge -4, SMILES NC1=NC=NC2=C1N=CN2[C@@H]1O[C@H](COP(=O)([O-])OP(=O)([O-])OP(=O)([O-])[O-])[C@@H](O)[C@H]1O
- H2O (WATER; mnx:WATER), H2O, charge 0, SMILES [H]O[H]

The same reaction in each source database:
- VMH PSFLIP: Water [cytosol] + ATP [cytosol] + phosphatidylserine [extracellular] => h [cytosol] + ADP [cytosol] + hydrogenphosphate [cytosol] + phosphatidylserine [cytosol]
